Pathway figure: Graphical summary of study
Paper: A Temporal Examination of Cytoplasmic Ca2 + Levels, Sarcoplasmic Reticulum Ca2 + Levels, and Ca2 + -Handling-Related Proteins in Different Skeletal Muscles of Hibernating Daurian Ground Squirrels. Zhe Wang, et al. Front Physiol. 2020;11:562080. PMC7609816, F8

Caption: Graphical summary of study. Ca2+, calcium; SR, sarcoplasmic reticulum; DHPR, dihydropyridine receptor; FKBP12, 12kDa FK506 binding protein; RyR1, ryanodine receptor1; CSQ1, calsequestrin1; SERCA1, sarcoplasmic reticulum calcium ATPase; SLN, sarcolipin; PLB, phospholamban; P-PLB, phosphorylated phospholamban; CaM, calmodulin; CaMK2, calmodulin kinase2; P-CaMK2, phosphorylated calmodulin kinase2; β-AR2, β-adrenergic receptor 2; cAMP-PKA, cyclic adenosine monophosphate -protein kinase A signaling pathway.
